Curated chemical-gene interactions, Comparative Toxicogenomics Database
Organism: organism not stated

The compound binds to protein:
- MTNR1A, MTNR1B, NQO2 (PMID 17762829)

The compound results in decreased expression of:
- CCND1 (PMID 18592373)

The compound results in decreased activity of protein:
- NQO2 (PMID 21859103)

The compound results in increased secretion of protein:
- VEGFA (PMID 21269327)

Interactions in context:
- the compound inhibits the reaction [APP protein results in decreased expression of BCL2 mRNA] (PMID 15854745)
- the compound inhibits the reaction [APP protein results in increased activity of CASP3 protein] (PMID 15854745)
- the compound inhibits the reaction [APP protein results in increased expression of BAX mRNA] (PMID 15854745)
- the compound inhibits the reaction [linsidomine results in increased expression of CASP3 mRNA] (PMID 16291239)
- the compound inhibits the reaction [GNRH1 protein results in increased secretion of LHB protein] (PMID 19093727)
- the compound inhibits the reaction [GNRH2 protein results in increased secretion of LHB protein] (PMID 19093727)
- HMOX1 protein affects the reaction [[the compound co-treated with Resveratrol] results in decreased susceptibility to Hydrogen Peroxide] (PMID 21073519)
- [the compound co-treated with Resveratrol] results in decreased ubiquitination of HMOX1 protein (PMID 21073519)
- the compound promotes the reaction [Resveratrol results in increased expression of HMOX1 protein] (PMID 21073519)

Effects on cell and tissue processes:
- the compound inhibits the reaction [APP protein results in increased apoptotic process], in Microglia, Cell Line (PMID 15854745)
- the compound inhibits the reaction [Oxidopamine results in increased apoptotic process] (PMID 10082807)
- the compound results in decreased apoptotic process, in Immune System (PMID 12943228)
- the compound results in decreased apoptotic process, in Neurons (PMID 12943228)
- the compound results in decreased apoptotic process (PMID 19168001)
- the compound results in increased apoptotic process, in Tumor Cells, Cultured (PMID 12943228)
- the compound results in decreased autophagy (PMID 21752096)
- the compound inhibits the reaction [GNRH1 protein results in increased calcium-mediated signaling], in Gonadotrophs, Cells, Cultured (PMID 19093727)
- the compound inhibits the reaction [GNRH2 protein results in increased calcium-mediated signaling], in Gonadotrophs, Cells, Cultured (PMID 19093727)
- the compound affects cell cycle (PMID 18592373)
- the compound inhibits the reaction [Dexamethasone promotes the reaction [APP protein results in increased cell death]], in Hippocampus, Cell Line (PMID 18395440)
- the compound inhibits the reaction [[IGF1 protein co-treated with bisphenol A] results in increased cell population proliferation], in Breast, Cell Line, Tumor (PMID 15750583)
- the compound results in increased cellular respiration, in Mitochondria (PMID 12618760)
- the compound results in increased electron transport chain, in Mitochondria (PMID 12618760)
- the compound inhibits the reaction [Alloxan results in increased membrane lipid catabolic process] (PMID 9928448)
- the compound inhibits the reaction [APP protein results in increased membrane lipid catabolic process], in Blood Platelets, Membranes (PMID 9510431)
- the compound inhibits the reaction [APP protein results in increased membrane lipid catabolic process], in Brain (PMID 12071472, 12887649)
- the compound inhibits the reaction [Cadmium Chloride results in increased membrane lipid catabolic process] (PMID 9928448)
- the compound inhibits the reaction [Cysteine results in increased membrane lipid catabolic process] (PMID 9928448)
- the compound inhibits the reaction [Ethanol results in increased membrane lipid catabolic process] (PMID 9928448)
- the compound inhibits the reaction [Glutathione deficiency results in increased membrane lipid catabolic process] (PMID 9928448)
- the compound inhibits the reaction [Lipopolysaccharides results in increased membrane lipid catabolic process] (PMID 9928448)
- the compound inhibits the reaction [Paraquat results in increased membrane lipid catabolic process] (PMID 9928448)
- the compound inhibits the reaction [Potassium Cyanide results in increased membrane lipid catabolic process] (PMID 9928448)
- the compound results in decreased membrane lipid catabolic process (PMID 9770244)
- the compound inhibits the reaction [ESR1 protein results in increased positive regulation of cell population proliferation] (PMID 27580430)
- the compound inhibits the reaction [ESR1 protein results in increased positive regulation of DNA-binding transcription factor activity] (PMID 27580430)
- the compound affects the reaction [GNRH1 protein affects regulation of membrane potential], in Pituitary Gland, Cells, Cultured (PMID 1322288)
- the compound inhibits the reaction [APP protein results in increased response to oxidative stress], in Brain (PMID 12887649)
- the compound inhibits the reaction [Carbon Tetrachloride results in increased response to oxidative stress] (PMID 9288572)
- the compound inhibits the reaction [Kainic Acid results in increased response to oxidative stress] (PMID 9288572)
- the compound inhibits the reaction [Lipopolysaccharides results in increased response to oxidative stress] (PMID 9288572)
- the compound inhibits the reaction [Paraquat results in increased response to oxidative stress] (PMID 9288572)
- the compound inhibits the reaction [Potassium Cyanide results in increased response to oxidative stress] (PMID 9288572)
- the compound results in decreased response to oxidative stress (PMID 15156066)

Compound: Melatonin (MeSH D008550)
